A compound

Properties
- Formula: Cl
- Exact mass: 34.9689
- Mol weight: 35.45

Reactions
- this compound + Pyruvate + Ammonia <=> 3-Chloro-L-alanine + H2O (R01032)
- 2-Chlorobenzoate + Oxygen + NADH <=> this compound + Catechol + NAD+ + CO2 (R01033, EC 1.14.12.13)
- 4-Chlorobenzoate + H2O <=> 4-Hydroxybenzoate + this compound + H+ (R01307, EC 3.8.1.6)
- 2-Amino-4-chloro-4-pentenoic acid + H2O <=> 2-Hydroxy-2,4-pentadienoate + this compound + Ammonia (R02605, EC 4.5.1.4)
- Bromochloromethane + H2O <=> Formaldehyde + Bromide + this compound + 2 H+ (R03523, EC 3.8.1.5)
- Pentachlorophenol + Oxygen + NADPH + H+ <=> Chloranil + this compound + NADP+ + H2O (R03982, EC 1.14.13.50)
- 3-Chloro-L-alanine + Thioglycolate <=> S-Carboxymethyl-L-cysteine + this compound (R04003, EC 4.5.1.5)
- 4-Chlorobenzoyl-CoA + H2O <=> 4-Hydroxybenzoyl-CoA + this compound + H+ (R04101, EC 3.8.1.7)
- 1,1-Dichloro-2,2-bis(4-chlorophenyl)ethylene + H+ <=> 1-Chloro-2,2-bis(4'-chlorophenyl)ethylene + this compound (R05268)
- 2-Chloromaleylacetate + NADH <=> 2-Maleylacetate + NAD+ + this compound (R05355, EC 1.3.1.32)
- 2,5-Dichlorohydroquinone + FADH2 + Oxygen <=> 5-Chloro-2-hydroxy-p-benzoquinone + FAD + H2O + this compound (R05446, EC 1.14.14.-)
- 2,4,5-Trichlorophenol + FADH2 + Oxygen <=> 2,5-Dichloro-p-benzoquinone + FAD + H2O + this compound (R05447, EC 1.14.14.-)
- 2,4,6-Trichlorophenol + FADH2 + Oxygen <=> 2,6-Dichloro-p-benzoquinone + FAD + H2O + this compound (R05449, EC 1.14.14.173, 1.14.14.-)
- DDT <=> TDE + this compound (R05476)
- 1,1-Dichloro-2,2-bis(4-chlorophenyl)ethylene <=> 1-Chloro-2,2-bis(4'-chlorophenyl)ethylene + this compound (R05497, EC 1.97.1.-)
- 5-Chloro-2-hydroxymuconic semialdehyde + H+ <=> 2-Hydroxymuconate semialdehyde + this compound (R05504, EC 1.97.1.-)
- 2,4-Dichlorophenoxyacetate + H+ + 2 e- <=> 4-Chlorophenoxyacetate + this compound (R05505, EC 1.97.1.-)
- beta-1,2,3,4,5,6-Hexachlorocyclohexane <=> delta-3,4,5,6-Tetrachlorocyclohexene + 2 this compound (R05533)
- delta-3,4,5,6-Tetrachlorocyclohexene <=> 5,6-Dichloro-1,3-cyclohexadiene + 2 this compound (R05534)
- 5,6-Dichloro-1,3-cyclohexadiene <=> Chlorobenzene + this compound + H+ (R05535)
- 5,6-Dichloro-1,3-cyclohexadiene <=> Benzene + 2 this compound (R05536)
- this compound + Oxygen <=> Chlorous acid (R05721, EC 1.13.11.49)
- Trichloroethene + this compound + Acceptor <=> Tetrachloroethene + Reduced acceptor (R05753, EC 1.21.99.5)
- this compound + Hydrogen peroxide + H+ <=> Hypochlorous acid + H2O (R09564, EC 1.11.2.2)
- L-Tryptophan + FADH2 + this compound + Oxygen + H+ <=> 7-Chloro-L-tryptophan + FAD + 2 H2O (R09570, EC 1.14.19.9)
- S-Adenosyl-L-methionine + this compound <=> 5-Deoxy-5-chloroadenosine + L-Methionine (R09639, EC 2.5.1.94)
- Monodechloroaminopyrrolnitrin + FADH2 + this compound + Oxygen + H+ <=> Aminopyrrolnitrin + FAD + 2 H2O (R11106, EC 1.14.19.-)
- (S)-beta-Tyrosyl-[pcp] + FADH2 + this compound + Oxygen + H+ <=> (S)-3-Chloro-beta-tyrosyl-[pcp] + FAD + 2 H2O (R11368, EC 1.14.19.-)
- (R)-2-Aza-beta-tyrosyl-[pcp] + FADH2 + this compound + Oxygen + H+ <=> (R)-2-Aza-3-chloro-beta-tyrosyl-[pcp] + FAD + 2 H2O (R11393, EC 1.14.19.-)
- Tetracycline + FADH2 + this compound + Oxygen + H+ <=> Chlortetracycline + FAD + 2 H2O (R11478, EC 1.14.19.49)
- Pyrrole-2-carbonyl-[pcp] + FADH2 + this compound + Oxygen <=> 5-Chloro-1H-pyrrole-2-carbonyl-[peptidyl-carrier protein] + FAD + 2 H2O (R12021, EC 1.14.19.56)
- 5-Chloro-1H-pyrrole-2-carbonyl-[peptidyl-carrier protein] + FADH2 + this compound + Oxygen <=> 4,5-Dichloro-1H-pyrrole-2-carbonyl-[peptidyl-carrier protein] + FAD + 2 H2O (R12022, EC 1.14.19.56)
- Pyrrole-2-carbonyl-[pcp] + 2 FADH2 + 2 this compound + 2 Oxygen <=> 4,5-Dichloro-1H-pyrrole-2-carbonyl-[peptidyl-carrier protein] + 2 FAD + 4 H2O (R12023, EC 1.14.19.56)
- L-Tryptophan + FADH2 + this compound + Oxygen + H+ <=> 5-Chloro-L-tryptophan + FAD + 2 H2O (R12031, EC 1.14.19.58)
- L-Tryptophan + FADH2 + this compound + Oxygen + H+ <=> 6-Chloro-L-tryptophan + FAD + 2 H2O (R12032, EC 1.14.19.59)
- D-Tryptophan + FADH2 + this compound + Oxygen + H+ <=> 6-Chloro-D-tryptophan + FAD + 2 H2O (R12033, EC 1.14.19.59)
- 7-Chloro-L-tryptophan + FADH2 + this compound + Oxygen + H+ <=> 6,7-Dichloro-L-tryptophan + FAD + 2 H2O (R12034, EC 1.14.19.60)
- Hapalindole U + 2-Oxoglutarate + Oxygen + this compound <=> Hapalindole G + Succinate + CO2 + H2O (R12165, EC 1.14.20.14)
- 12-epi-Fischerindole U + 2-Oxoglutarate + Oxygen + this compound <=> 12-epi-Fischerindole G + Succinate + CO2 + H2O (R12166, EC 1.14.20.14)
- L-Threonyl-[L-threonyl-carrier protein] + 2-Oxoglutarate + Oxygen + this compound <=> 4-Chloro-L-threonyl-[L-threonyl-carrier protein] + Succinate + CO2 + H2O (R12176, EC 1.14.20.15)
- L-Lysine + 2-Oxoglutarate + Oxygen + this compound + H+ <=> 4-Chloro-L-lysine + Succinate + CO2 + H2O (R12407, EC 1.14.20.-)
- 2-Amino-4-chloro-4-pentenoic acid <=> L-Propargylglycine + this compound + H+ (R12409, EC 4.5.1.-)
- 3,5,6-Trichloropyridin-2-ol + FADH2 + Oxygen <=> 3,6-Dichloropyridine-2,5-dione + this compound + FAD + H2O (R12617, EC 1.14.14.172)
- 3,6-Dichloropyridine-2,5-diol + FADH2 + Oxygen <=> 6-Chloro-3-hydroxypyridine-2,5-dione + this compound + FAD + H2O (R12618, EC 1.14.14.172)
- 6-Chloropyridine-2,3,5-triol + FADH2 + Oxygen <=> 3,6-Dihydroxypyridine-2,5-dione + this compound + FAD + H2O (R12619, EC 1.14.14.172)
- 2,6-Dichloro-p-benzoquinone + H2O <=> 2-Chloro-6-hydroxy-1,4-benzoquinone + this compound (R13142, EC 1.14.14.173)
- 2,4,6-Trichlorophenol + FADH2 + Oxygen <=> 2-Chloro-6-hydroxy-1,4-benzoquinone + 2 this compound + FAD (R13143, EC 1.14.14.173)

Pathways
- cAMP signaling pathway (map04024)
- Neuroactive ligand signaling (map04082)
- AMPK signaling pathway (map04152)
- GABAergic synapse (map04727)
- Olfactory transduction (map04740)
- Renin secretion (map04924)
- Parathyroid hormone synthesis, secretion and action (map04928)
- Aldosterone-regulated sodium reabsorption (map04960)
- Proximal tubule bicarbonate reclamation (map04964)
- Collecting duct acid secretion (map04966)
- Salivary secretion (map04970)
- Gastric acid secretion (map04971)
- Pancreatic secretion (map04972)
- Bile secretion (map04976)
- Mineral absorption (map04978)
- Morphine addiction (map05032)
- Nicotine addiction (map05033)
- Vibrio cholerae infection (map05110)
- Epithelial cell signaling in Helicobacter pylori infection (map05120)

Networks
- Hormone/cytokine signaling (nt06325)
- Neuroactive ligand signaling (nt06544)
- Lysosome (nt06551)

This compound is Cl-.
KEGG compound C00698
Also called: Chloride; Chloride ion

Cross-references
- CAS: 16887-00-6
- PubChem: 3966
- ChEBI: 17996
- PDB-CCD: CL[PDBj]
- J-GLOBAL: J202.845J
